Compound: 4,4'-Dihydroxybibenzyl
KEGG compound C14341
Also called: 4,4'-(1,2-Ethanediyl)bisphenol

[Properties]
Formula: C14H14O2
Exact mass: 214.0994
Mol weight: 214.2598

[Classification]
Lipids > PK  Polyketides > PK13 Aromatic polyketides > PK1309 Diphenyl ethers, biphenyls, dibenzyls and stilbenes

[Cross-references]
CAS: 6052-84-2
PubChem: 17395341
ChEBI: 34366
LIPIDMAPS: LMPK13090042
NIKKAJI: J805.281F
